IDBG-310886: innate immunity interactions
Curated in InnateDB. Organism: Homo sapiens.

- IDBG-310886 interacts with APP (physical association). protein array, PMID 21832049
- IDBG-310886 physically associates with IDBG-310886 (physical association). protein array, PMID 20098747